Organism: Homo sapiens

Regulation collected from pathway and interaction resources:
- BIRC6+RPS27A complex activates [this gene product] [SIGNOR; PMID 34199813]
- BIRC6+UBA52 complex activates [this gene product] [SIGNOR; PMID 34199813]
- BIRC6+UBB complex activates [this gene product] [SIGNOR; PMID 34199813]
- BIRC6+UBC complex activates [this gene product] [SIGNOR; PMID 34199813]
- RPS27A+UBE2A complex activates [this gene product] [SIGNOR; PMID 34199813]
- RPS27A+UBE2B complex activates [this gene product] [SIGNOR; PMID 34199813]
- RPS27A+UBE2C complex activates [this gene product] [SIGNOR; PMID 34199813]
- RPS27A+UBE2D1 complex activates [this gene product] [SIGNOR; PMID 34199813]
- RPS27A+UBE2D2 complex activates [this gene product] [SIGNOR; PMID 34199813]
- RPS27A+UBE2D3 complex activates [this gene product] [SIGNOR; PMID 34199813]
- RPS27A+UBE2D4 complex activates [this gene product] [SIGNOR; PMID 34199813]
- RPS27A+UBE2E1 complex activates [this gene product] [SIGNOR; PMID 34199813]
- RPS27A+UBE2E2 complex activates [this gene product] [SIGNOR; PMID 34199813]
- RPS27A+UBE2E3 complex activates [this gene product] [SIGNOR; PMID 34199813]
- RPS27A+UBE2G1 complex activates [this gene product] [SIGNOR; PMID 34199813]
- RPS27A+UBE2G2 complex activates [this gene product] [SIGNOR; PMID 34199813]
- RPS27A+UBE2H complex activates [this gene product] [SIGNOR; PMID 34199813]
- RPS27A+UBE2I complex activates [this gene product] [SIGNOR; PMID 34199813]
- RPS27A+UBE2J1 complex activates [this gene product] [SIGNOR; PMID 34199813]
- RPS27A+UBE2J2 complex activates [this gene product] [SIGNOR; PMID 34199813]
- RPS27A+UBE2K complex activates [this gene product] [SIGNOR; PMID 34199813]
- RPS27A+UBE2L3 complex activates [this gene product] [SIGNOR; PMID 34199813]
- RPS27A+UBE2L5 complex activates [this gene product] [SIGNOR; PMID 34199813]
- RPS27A+UBE2L6 complex activates [this gene product] [SIGNOR; PMID 34199813]
- RPS27A+UBE2M complex activates [this gene product] [SIGNOR; PMID 34199813]
- RPS27A+UBE2N complex activates [this gene product] [SIGNOR; PMID 34199813]
- RPS27A+UBE2NL complex activates [this gene product] [SIGNOR; PMID 34199813]
- RPS27A+UBE2Q1 complex activates [this gene product] [SIGNOR; PMID 34199813]
- RPS27A+UBE2Q2 complex activates [this gene product] [SIGNOR; PMID 34199813]
- RPS27A+UBE2R2 complex activates [this gene product] [SIGNOR; PMID 34199813]
- RPS27A+UBE2S complex activates [this gene product] [SIGNOR; PMID 34199813]
- RPS27A+UBE2T complex activates [this gene product] [SIGNOR; PMID 34199813]
- RPS27A+UBE2U complex activates [this gene product] [SIGNOR; PMID 34199813]
- RPS27A+UBE2V1 complex activates [this gene product] [SIGNOR; PMID 34199813]
- RPS27A+UBE2V2 complex activates [this gene product] [SIGNOR; PMID 34199813]
- RPS27A+UBE2W complex activates [this gene product] [SIGNOR; PMID 34199813]
- RPS27A+UBE2Z complex activates [this gene product] [SIGNOR; PMID 34199813]
- UBA52+UBE2A complex activates [this gene product] [SIGNOR; PMID 34199813]
- UBA52+UBE2B complex activates [this gene product] [SIGNOR; PMID 34199813]
- UBA52+UBE2C complex activates [this gene product] [SIGNOR; PMID 34199813]
- UBA52+UBE2D1 complex activates [this gene product] [SIGNOR; PMID 34199813]
- UBA52+UBE2D2 complex activates [this gene product] [SIGNOR; PMID 34199813]
- UBA52+UBE2D3 complex activates [this gene product] [SIGNOR; PMID 34199813]
- UBA52+UBE2D4 complex activates [this gene product] [SIGNOR; PMID 34199813]
- UBA52+UBE2E1 complex activates [this gene product] [SIGNOR; PMID 34199813]
- UBA52+UBE2E2 complex activates [this gene product] [SIGNOR; PMID 34199813]
- UBA52+UBE2E3 complex activates [this gene product] [SIGNOR; PMID 34199813]
- UBA52+UBE2G1 complex activates [this gene product] [SIGNOR; PMID 34199813]
- UBA52+UBE2G2 complex activates [this gene product] [SIGNOR; PMID 34199813]
- UBA52+UBE2H complex activates [this gene product] [SIGNOR; PMID 34199813]
- UBA52+UBE2I complex activates [this gene product] [SIGNOR; PMID 34199813]
- UBA52+UBE2J1 complex activates [this gene product] [SIGNOR; PMID 34199813]
- UBA52+UBE2J2 complex activates [this gene product] [SIGNOR; PMID 34199813]
- UBA52+UBE2K complex activates [this gene product] [SIGNOR; PMID 34199813]
- UBA52+UBE2L3 complex activates [this gene product] [SIGNOR; PMID 34199813]
- UBA52+UBE2L5 complex activates [this gene product] [SIGNOR; PMID 34199813]
- UBA52+UBE2L6 complex activates [this gene product] [SIGNOR; PMID 34199813]
- UBA52+UBE2M complex activates [this gene product] [SIGNOR; PMID 34199813]
- UBA52+UBE2N complex activates [this gene product] [SIGNOR; PMID 34199813]
- UBA52+UBE2NL complex activates [this gene product] [SIGNOR; PMID 34199813]
- UBA52+UBE2Q1 complex activates [this gene product] [SIGNOR; PMID 34199813]
- UBA52+UBE2Q2 complex activates [this gene product] [SIGNOR; PMID 34199813]
- UBA52+UBE2R2 complex activates [this gene product] [SIGNOR; PMID 34199813]
- UBA52+UBE2S complex activates [this gene product] [SIGNOR; PMID 34199813]
- UBA52+UBE2T complex activates [this gene product] [SIGNOR; PMID 34199813]
- UBA52+UBE2U complex activates [this gene product] [SIGNOR; PMID 34199813]
- UBA52+UBE2V1 complex activates [this gene product] [SIGNOR; PMID 34199813]
- UBA52+UBE2V2 complex activates [this gene product] [SIGNOR; PMID 34199813]
- UBA52+UBE2W complex activates [this gene product] [SIGNOR; PMID 34199813]
- UBA52+UBE2Z complex activates [this gene product] [SIGNOR; PMID 34199813]
- UBB+UBE2A complex activates [this gene product] [SIGNOR; PMID 34199813]
- UBB+UBE2B complex activates [this gene product] [SIGNOR; PMID 34199813]
- UBB+UBE2C complex activates [this gene product] [SIGNOR; PMID 34199813]
- UBB+UBE2D1 complex activates [this gene product] [SIGNOR; PMID 34199813]
- UBB+UBE2D2 complex activates [this gene product] [SIGNOR; PMID 34199813]
- UBB+UBE2D3 complex activates [this gene product] [SIGNOR; PMID 34199813]
- UBB+UBE2D4 complex activates [this gene product] [SIGNOR; PMID 34199813]
- UBB+UBE2E1 complex activates [this gene product] [SIGNOR; PMID 34199813]
- UBB+UBE2E2 complex activates [this gene product] [SIGNOR; PMID 34199813]
- UBB+UBE2E3 complex activates [this gene product] [SIGNOR; PMID 34199813]
- UBB+UBE2G1 complex activates [this gene product] [SIGNOR; PMID 34199813]
- UBB+UBE2G2 complex activates [this gene product] [SIGNOR; PMID 34199813]
- UBB+UBE2H complex activates [this gene product] [SIGNOR; PMID 34199813]
- UBB+UBE2I complex activates [this gene product] [SIGNOR; PMID 34199813]
- UBB+UBE2J1 complex activates [this gene product] [SIGNOR; PMID 34199813]
- UBB+UBE2J2 complex activates [this gene product] [SIGNOR; PMID 34199813]
- UBB+UBE2K complex activates [this gene product] [SIGNOR; PMID 34199813]
- UBB+UBE2L3 complex activates [this gene product] [SIGNOR; PMID 34199813]
- UBB+UBE2L5 complex activates [this gene product] [SIGNOR; PMID 34199813]
- UBB+UBE2L6 complex activates [this gene product] [SIGNOR; PMID 34199813]
- UBB+UBE2M complex activates [this gene product] [SIGNOR; PMID 34199813]
- UBB+UBE2N complex activates [this gene product] [SIGNOR; PMID 34199813]
- UBB+UBE2NL complex activates [this gene product] [SIGNOR; PMID 34199813]
- UBB+UBE2Q1 complex activates [this gene product] [SIGNOR; PMID 34199813]
- UBB+UBE2Q2 complex activates [this gene product] [SIGNOR; PMID 34199813]
- UBB+UBE2R2 complex activates [this gene product] [SIGNOR; PMID 34199813]
- UBB+UBE2S complex activates [this gene product] [SIGNOR; PMID 34199813]
- UBB+UBE2T complex activates [this gene product] [SIGNOR; PMID 34199813]
- UBB+UBE2U complex activates [this gene product] [SIGNOR; PMID 34199813]
- UBB+UBE2V1 complex activates [this gene product] [SIGNOR; PMID 34199813]
- UBB+UBE2V2 complex activates [this gene product] [SIGNOR; PMID 34199813]
- UBB+UBE2W complex activates [this gene product] [SIGNOR; PMID 34199813]
- UBB+UBE2Z complex activates [this gene product] [SIGNOR; PMID 34199813]
- UBC+UBE2A complex activates [this gene product] [SIGNOR; PMID 34199813]
- UBC+UBE2B complex activates [this gene product] [SIGNOR; PMID 34199813]
- UBC+UBE2C complex activates [this gene product] [SIGNOR; PMID 34199813]
- UBC+UBE2D1 complex activates [this gene product] [SIGNOR; PMID 34199813]
- UBC+UBE2D2 complex activates [this gene product] [SIGNOR; PMID 34199813]
- UBC+UBE2D3 complex activates [this gene product] [SIGNOR; PMID 34199813]
- UBC+UBE2D4 complex activates [this gene product] [SIGNOR; PMID 34199813]
- UBC+UBE2E1 complex activates [this gene product] [SIGNOR; PMID 34199813]
- UBC+UBE2E2 complex activates [this gene product] [SIGNOR; PMID 34199813]
- UBC+UBE2E3 complex activates [this gene product] [SIGNOR; PMID 34199813]
- UBC+UBE2G1 complex activates [this gene product] [SIGNOR; PMID 34199813]
- UBC+UBE2G2 complex activates [this gene product] [SIGNOR; PMID 34199813]
- UBC+UBE2H complex activates [this gene product] [SIGNOR; PMID 34199813]
- UBC+UBE2I complex activates [this gene product] [SIGNOR; PMID 34199813]
- UBC+UBE2J1 complex activates [this gene product] [SIGNOR; PMID 34199813]
- UBC+UBE2J2 complex activates [this gene product] [SIGNOR; PMID 34199813]
- UBC+UBE2K complex activates [this gene product] [SIGNOR; PMID 34199813]
- UBC+UBE2L3 complex activates [this gene product] [SIGNOR; PMID 34199813]
- UBC+UBE2L5 complex activates [this gene product] [SIGNOR; PMID 34199813]
- UBC+UBE2L6 complex activates [this gene product] [SIGNOR; PMID 34199813]
- UBC+UBE2M complex activates [this gene product] [SIGNOR; PMID 34199813]
- UBC+UBE2N complex activates [this gene product] [SIGNOR; PMID 34199813]
- UBC+UBE2NL complex activates [this gene product] [SIGNOR; PMID 34199813]
- UBC+UBE2Q1 complex activates [this gene product] [SIGNOR; PMID 34199813]
- UBC+UBE2Q2 complex activates [this gene product] [SIGNOR; PMID 34199813]
- UBC+UBE2R2 complex activates [this gene product] [SIGNOR; PMID 34199813]
- UBC+UBE2S complex activates [this gene product] [SIGNOR; PMID 34199813]
- UBC+UBE2T complex activates [this gene product] [SIGNOR; PMID 34199813]
- UBC+UBE2U complex activates [this gene product] [SIGNOR; PMID 34199813]
- UBC+UBE2V1 complex activates [this gene product] [SIGNOR; PMID 34199813]
- UBC+UBE2V2 complex activates [this gene product] [SIGNOR; PMID 34199813]
- UBC+UBE2W complex activates [this gene product] [SIGNOR; PMID 34199813]
- UBC+UBE2Z complex activates [this gene product] [SIGNOR; PMID 34199813]
- AR (Androgen receptor) regulates transcription of [this gene product] [HTRIdb; PMID 20610535]

Intercellular roles and location: intracellular

Target: RNF113B
Identifier: Q8IZP6
Protein name: RING finger protein 113B